Possible Homo sapiens genes, matched automatically to the figure's text: LTA, IL2, CXCL13, CXCR5, GATA3, CD4, CD86, CD80, BCR, IL4R, CD28, ICOS, LTBR
Possible Mus musculus genes, matched automatically to the figure's text: ag, Lta, Il2, Cxcl13, tb, Cxcr5, Gata3, Cd4, Cd86, Cd80, Icosl, Bcr, Cd28, Icos, Ltbr

Caption: The accumulating data suggest that DCs are necessary, but not always sufficient, to initiate the priming of naive CD4 T cells and the initial commitment of the primed T cells to the Th2 developmental pathway. Antigen-specific activated B cells can play an integral and cooperative role in this DC-dependent process by producing LT, which induces increased CXCL13 production by the LN stromal cells. Nematode infection induced activation of the LT:CXCL13 positive feedback loop facilitates the recruitment and retention of antigen-bearing, CXCR5-expressing DCs and CXCR5-expressing CD4 T cells near the B cell follicles. Localization of the DCs, T cells and B cells in this LN microenvironment allows for exchange of cytokine and co-stimulatory signals between these three cell types and with other cells, such as the CXCL13-producing stromal cells that are present in this specialized niche. These location-dependent signals favor development of IL-4 producing TFH and Th2 cells and prevent the initiation of alternate effector fates.
Paper: Dendritic Cells and B cells: Unexpected Partners in Th2 development. Beatriz León, et al. J Immunol. ;193(4):1531-1537. PMC4233146, F1
Pathway figure: Dendritic Cells and B cells: Unexpected Partners in Th2 development
